EC 1.3.1.121: 4-amino-4-deoxyprephenate dehydrogenase (BRENDA)
Reaction: 4-amino-4-deoxyprephenate + NAD+ = 3-(4-aminophenyl)pyruvate + CO2 + NADH + H+
Class: Oxidoreductases > Acting on the CH-CH group of donors > With NAD+ or NADP+ as acceptor
Synonyms: cmlC, papC
MetaCyc pathways: chloramphenicol biosynthesis

He, J.; Magarvey, N.; Piraee, M.; Vining, L. The gene cluster for chloramphenicol biosynthesis in Streptomyces venezuelae ISP5230 includes novel shikimate pathway homologues and a monomodular non-ribosomal peptide synthetase gene (2001), Microbiology, 147, 2817-2829 .
Organisms: Streptomyces venezuelae, Streptomyces venezuelae ISP5230
Natural substrates and products: 4-amino-4-deoxyprephenate + NAD+ -> 3-(4-aminophenyl)pyruvate + CO2 + NADH + H+ [Streptomyces venezuelae, Streptomyces venezuelae ISP5230]
Cofactors: NAD+ [Streptomyces venezuelae]
Names used: cmlC [Streptomyces venezuelae]; cyclohexenyl dehydrogenase [Streptomyces venezuelae]

Blanc, V.; Gil, P.; Bamas-Jacques, N.; Lorenzon, S.; Zagorec, M.; Schleuniger, J.; Bisch, D.; Blanche, F.; Debussche, L.; Crouzet, J.; Thibaut, D. Identification of analysis of genes from Streptomyces pristinaespiralis encoding enzymes involved in the biosynthesis of the 4-dimethylamino-L-phenylalanine precursor of pristinamycin I (1997), Mol. Microbiol., 23, 191-202 .
Organisms: Streptomyces pristinaespiralis, Streptomyces pristinaespiralis SP92
Natural substrates and products: 4-amino-4-deoxyprephenate + NAD+ -> 3-(4-aminophenyl)pyruvate + CO2 + NADH + H+ [Streptomyces pristinaespiralis, Streptomyces pristinaespiralis SP92]
Cofactors: NAD+ [Streptomyces pristinaespiralis]
Names used: papC [Streptomyces pristinaespiralis]